D-lactate-2-sulfatase
Rhea reaction RHEA:20337

Enzyme classification: EC 3.1.6.17, D-lactate-2-sulfatase
Equation: (R)-2-O-sulfolactate + H2O = (R)-lactate + sulfate + H(+)
Left side:
- (R)-2-O-sulfolactate [(R)-2-O-sulfonatolactate(2−)]: CHEBI:58737; formula C3H4O6S, charge -2; SMILES C[C@@H](OS(=O)(=O)[O-])C(=O)[O-]
- H2O [water]: CHEBI:15377; formula H2O, charge 0; SMILES O
Right side:
- (R)-lactate: CHEBI:16004; formula C3H5O3, charge -1; SMILES C[C@@H](O)C(=O)[O-]
- sulfate: CHEBI:16189; formula O4S, charge -2; SMILES O=S(=O)([O-])[O-]
- H(+) [hydron]: CHEBI:15378; formula H, charge 1; SMILES [H+]
Reaction SMILES (left to right): C[C@@H](OS(=O)(=O)[O-])C(=O)[O-].[H]O[H]>>C[C@@H](O)C(=O)[O-].O=S(=O)([O-])[O-].[H+]
Status: approved, chemically balanced.
Gene Ontology function: GO:0047825 D-lactate-2-sulfatase activity
Cross-references: MetaCyc D-LACTATE-2-SULFATASE-RXN; KEGG R01448

Literature: PMID:6497859
